Type: small molecule
Organism: Homo sapiens

Curated causal relations that act on it:
1. BDH1 (D-beta-hydroxybutyrate dehydrogenase, mitochondrial) up-regulates the activity of [this small molecule] by chemical modification.
  Evidence (PMID 40562122; Homo sapiens): β-Hydroxybutyrate dehydrogenase 1 (BDH1), a short-chain dehydrogenase located in the inner mitochondrial membrane, has been extensively studied for its critical role in ketone body metabolism. BDH1 catalyzes the interconversion between beta-hydroxybutyric acid (β-HB) and acetoacetic acid (AcAc)
2. BDH1 (D-beta-hydroxybutyrate dehydrogenase, mitochondrial) down-regulates the quantity of [this small molecule] by chemical modification.
  Evidence (PMID 40562122; Homo sapiens): β-Hydroxybutyrate dehydrogenase 1 (BDH1), a short-chain dehydrogenase located in the inner mitochondrial membrane, has been extensively studied for its critical role in ketone body metabolism. BDH1 catalyzes the interconversion between beta-hydroxybutyric acid (β-HB) and acetoacetic acid (AcAc)

Regulated entity: NAD(1-)
Identifier: ChEBI:57540